Organism: Homo sapiens
Source: UniProt tissue, tissue

Members (2):
1. NBPF15, NBPF3

Category: Neuroblastoma cell line